Relations of Homo sapiens CYP27A1 in Comparative Toxicogenomics Database, through Pathway Commons
This database curates links between chemicals and genes. Its gene-to-gene pairs are inferred by rule, often only because both genes are linked to the same chemical, so the cited papers may not show a direct effect.

CYP27A1 catalyses a step that follows the step catalysed by ABCA1 [PMID 8078928, 8443234, 8496670, 9215552, 9660774, 11408283 and 10 more]; ABCG5 [PMID 8078928, 8443234, 8496670, 9215552, 9660774, 11408283 and 8 more]; ABCG8 [PMID 8078928, 8443234, 8496670, 9215552, 9660774, 11408283 and 8 more]; AGER [PMID 8078928, 8443234, 8496670, 9215552, 9660774, 11408283 and 9 more]; AHR [PMID 8078928, 8443234, 8496670, 9215552, 9660774, 11408283 and 9 more]; APOA1 [PMID 8078928, 8443234, 8496670, 9215552, 9660774, 11408283 and 11 more]; CAV3 [PMID 8078928, 8443234, 8496670, 9215552, 9660774, 11408283 and 8 more]; CETP [PMID 8078928, 8443234, 8496670, 9215552, 9660774, 11408283 and 8 more]; CYP1A1 [PMID 8078928, 8443234, 8496670, 9215552, 9660774, 11408283 and 9 more]; CYP7A1 [PMID 8078928, 8443234, 8496670, 9215552, 9660774, 11408283 and 9 more]; DHCR24 [PMID 8078928, 8443234, 8496670, 9215552, 9660774, 11408283 and 9 more]; DHCR7 [PMID 8078928, 8443234, 8496670, 9215552, 9660774, 11408283 and 10 more]; FDFT1 [PMID 8078928, 8443234, 8496670, 9215552, 9660774, 11408283 and 9 more]; FGF19 [PMID 8078928, 8443234, 8496670, 9215552, 9660774, 11408283 and 8 more]; HMGCR [PMID 8078928, 8443234, 8496670, 9215552, 9660774, 11408283 and 9 more]; IRS1 [PMID 8078928, 8443234, 8496670, 9215552, 9660774, 10591678 and 9 more]; LDLR [PMID 8078928, 8443234, 8496670, 9215552, 9660774, 11408283 and 10 more]; MIR125A [PMID 8078928, 8443234, 8496670, 9215552, 9660774, 11408283 and 8 more]; MSR1 [PMID 8078928, 8443234, 8496670, 9215552, 9660774, 11408283 and 8 more]; MVK [PMID 8078928, 8443234, 8496670, 9215552, 9660774, 11408283 and 10 more]; NR1H4 [PMID 8078928, 8443234, 8496670, 9215552, 9660774, 11408283 and 8 more]; PLD2 [PMID 8078928, 8443234, 8496670, 9215552, 9660774, 11408283 and 8 more]; PON1 [PMID 8078928, 8443234, 8496670, 9215552, 9660774, 11408283 and 11 more]; PPARG [PMID 8078928, 8443234, 8496670, 9215552, 9660774, 11408283 and 11 more]; SRC [PMID 8078928, 8443234, 8496670, 9215552, 9660774, 11408283 and 8 more].
CYP27A1 catalyses a step that follows the step catalysed by SREBF2 [PMID 8078928, 8443234, 8496670, 9215552, 9660774, 11408283 and 11 more]; UBE2I [PMID 8078928, 8443234, 8496670, 9215552, 9660774, 11408283 and 9 more]; VDR [PMID 8078928, 8443234, 8496670, 9215552, 9660774, 11408283 and 9 more].
CYP27A1 catalyses a step that precedes the step catalysed by ABCA1 [PMID 12117727, 12531903, 15983222, 20372816, 20655299, 22022523]; ABCB11 [PMID 12029625, 12368294, 15696852, 15826951, 15841457, 16477808 and 1 more]; ABCG1 [PMID 12531903, 20372816]; ABCG5 [PMID 12117727, 12531903, 15696852]; ABCG8 [PMID 12117727, 12531903, 15696852]; APOA1 [PMID 12117727, 12531903, 19797938, 20056921, 23041272, 25204422]; CAV3 [PMID 12117727, 12531903, 19221014]; CYP7A1 [PMID 8078928, 8443234, 8496670, 9215552, 9660774, 10882719 and 8 more]; CYP7B1 [PMID 8443234, 8496670, 9215552, 9660774, 10588945, 11408283 and 8 more]; FGF19 [PMID 12117727, 12531903, 30996006]; LCAT [PMID 7744831, 8443234, 8496670, 9215552, 9660774, 11408283 and 7 more]; LDLR [PMID 12117727, 12531903, 16477808]; MIR125A [PMID 12117727, 12531903, 33952798]; MSR1 [PMID 12117727, 12531903, 20372816]; NPC1 [PMID 12531903, 16174794]; PON1 [PMID 12117727, 12531903, 16229851, 16331452]; SLC10A1 [PMID 12029625, 12368294, 15841457, 16477808]; SLCO1B1 [PMID 12029625, 12368294, 15841457, 16477808]; SLCO1B3 [PMID 12029625, 12368294, 15841457, 16477808].
CYP27A1 changes the state of APP [PMID 8443234, 8496670, 9215552, 9660774, 11408283, 11714861 and 8 more]; CASP3 [PMID 12531903, 28275691, 35385781]; CCL3 [PMID 8443234, 8496670, 9215552, 9660774, 11408283, 11714861 and 9 more]; CCL4 [PMID 8443234, 8496670, 9215552, 9660774, 11408283, 11714861 and 9 more]; CLEC4E [PMID 12531903, 26296894]; CTNNB1 [PMID 8443234, 8496670, 9215552, 9660774, 11408283, 11714861 and 9 more]; CXCL8 [PMID 8078928, 16142584]; ESR1 [PMID 8078928, 8443234, 8496670, 9215552, 9660774, 11408283 and 11 more]; ESR2 [PMID 8078928, 8443234, 8496670, 9215552, 9660774, 11408283 and 11 more]; GSK3B [PMID 8443234, 8496670, 9215552, 9660774, 11408283, 11714861 and 9 more]; IL1B [PMID 8078928, 8443234, 8496670, 9215552, 9660774, 11408283 and 10 more]; IL6 [PMID 8078928, 8443234, 8496670, 9215552, 9660774, 11408283 and 15 more]; NCOA2 [PMID 8078928, 9215552, 9660774, 11089551, 14622972]; NR1H3 [PMID 8078928, 9215552, 9660774, 11089551, 14622972]; NR1I3 [PMID 12531903, 16051528]; PPARA [PMID 11779144, 12531903]; PTK2 [PMID 8078928, 8443234, 8496670, 9215552, 9660774, 11408283 and 16 more]; RORA [PMID 8078928, 31195007]; RORC [PMID 8078928, 22659100, 31195007]; RXRA [PMID 11779144, 12531903]; SREBF1 [PMID 8078928, 12531903, 27324795]; SREBF2 [PMID 8078928, 12531903, 27324795]; TFF1 [PMID 8443234, 8496670, 9215552, 9660774, 11408283, 11714861 and 9 more]; VDR [PMID 12531903, 16051528]; VEGFA [PMID 8443234, 8496670, 9215552, 9660774, 11408283, 11714861 and 9 more].
CYP27A1 changes the state of YWHAH [PMID 8443234, 8496670, 9215552, 9660774, 11408283, 11714861 and 9 more].
CYP27A1 controls consumption of 27-Hydroxycholesterol; 7-ketocholesterol [PMID 10869358]; cholesterol [PMID 1708392, 8078928, 8443234, 8496670, 9215552, 9660774 and 9 more]; desmosterol [PMID 14622972]; lanosterol [PMID 14622972]; progesterone [PMID 19671838]; zymosterol [PMID 14622972].
CYP27A1 controls production of (24S)-24-hydroxycholesterol [PMID 12119285]; 25-hydroxycholesterol [PMID 8078928]; 27-Hydroxycholesterol [PMID 8443234, 8496670, 9215552, 9660774, 11408283, 11714861 and 8 more]; 3beta-hydroxycholest-5-en-26-oic acid [PMID 8078928, 9215552, 9660774, 14622972]; cholesterol [PMID 12531903].
CYP27A1 has its expression controlled by ADORA2A [PMID 23041272]; CNR1 [PMID 23894352]; IFNG; INS [PMID 23894352]; PPARG [PMID 23041272]; TGFB1.
CYP27A1 has its state changed by ESRRG [PMID 23894352, 31912162]; INS [PMID 23894352].
CYP27A1 is affected by 17alpha-ethynylestradiol [PMID 27344345]; 2,3,7,8-tetrachlorodibenzodioxine [PMID 12377990]; 8-Br-cAMP [PMID 22079614]; 9-cis-retinoic acid [PMID 15964820, 15982314]; Arsenic [PMID 25304211]; Augmentin [PMID 34767876]; CGS-21680 [PMID 19035488]; DDE [PMID 28392238]; GW 9662 [PMID 23041272]; Licochalcone B [PMID 33647349]; NS-398 [PMID 19035488]; Resveratrol [PMID 22610192, 23041272]; Senkirkine [PMID 26100227]; aflatoxin B1 [PMID 27153756]; all-trans-4-oxoretinoic acid [PMID 15982314]; atazanavir sulfate [PMID 33819548]; atorvastatin [PMID 16386711]; atrazine [PMID 22378314]; benzene-1,2,4-triol [PMID 17572062]; benzo[a]pyrene [PMID 27901495, 32234424]; beta-hexachlorocyclohexane [PMID 28392238]; beta-naphthoflavone [PMID 32151702]; bisphenol A [PMID 25181051, 27685785, 29275510, 37742580]; calcitriol [PMID 26485663]; chenodeoxycholic acid [PMID 33819548].
CYP27A1 is affected by clavulanic acid [PMID 34767876]; copper(II) sulfate [PMID 19549813]; cyclosporin A [PMID 17516993, 20106945, 25562108, 26198044, 27344345, 32253466 and 1 more]; cytarabine [PMID 21198554]; deoxycholic acid [PMID 33819548]; dexamethasone [PMID 18817892]; dimethyl sulfoxide [PMID 15964820]; ethylparaben [PMID 37690743]; eugenol [PMID 20713136]; glycochenodeoxycholic acid [PMID 33819548]; glycocholic acid [PMID 33819548]; glycodeoxycholic acid [PMID 33819548]; guggulsterone [PMID 35523117]; isotretinoin [PMID 15982314]; ivermectin [PMID 32959892]; linalool [PMID 24752549]; methotrexate [PMID 19035488, 21232092]; methyltestosterone [PMID 27344345]; nefazodone [PMID 33819548]; nickel atom [PMID 25583101]; nickel sulfate [PMID 20713136, 22714537]; niclosamide [PMID 36318118]; obeticholic acid [PMID 27939613]; paracetamol [PMID 21420995, 25704631, 26690555, 29246445, 33819548]; perfluorononanoic acid [PMID 29112762, 32588087].
CYP27A1 is affected by perfluorooctane-1-sulfonic acid [PMID 19429403, 32253466]; perfluorooctanoic acid [PMID 17681415, 19429403, 32253466]; pyrrolizidine alkaloid [PMID 26100227]; rifampicin [PMID 17088262]; sirolimus [PMID 17516993]; sunitinib [PMID 31533062]; testosterone [PMID 33359661]; valproic acid [PMID 25979313, 29154799].
CYP27A1 is in a complex with CREB3L3; NCOA1; NR1I2; NR3C1.